A drug

Properties:
* Formula: C6558H10110N1718O2094S44
* Exact mass: 147842.5146
* Mol weight: 147933.63
* Type: Peptide Monoclonal antibody
* Sequence: (Heavy chain) QVQLVQSGAE VKKPGSSVKV SCKASGYTFS SYNIDWVRQA PGQGLEWMGG NPIFGTAFY NQKFQGRVTI TADESTSTAY MELSSLRSED TAVYYCAREA ITTVGAMDHW GQGTLVTVSS ASTKGPSVFP LAPSSKSTSG GTAALGCLVK DYFPEPVTVS WNSGALTSGV HTFPAVLQSS GLYSLSSVVT VPSSSLGTQT YICNVNHKPS NTKVDKKVEP KSCDKTHTCP PCPAPEAAGA PSVFLFPPKP KDTLMISRTP EVTCVVVDVS HEDPEVKFNW YVDGVEVHNA KTKPREEQYN STYRVVSVLT VLHQDWLNGK EYKCKVSNKA LPAPIEKTIS KAKGQPREPQ VYTLPPSREE MTKNQVSLTC LVKGFYPSDI AVEWESNGQP ENNYKTTPPV LDSDGSFFLY SKLTVDKSRW QQGNVFSCSV MHEALHNHYT QKSLSLSPG (Light chain) EIVLTQSPAT LSLSPGERAT LSCRTSQSVH NYLAWYQQKP GQAPRLLIYD ASTRADGIPA RFSGSGSGTD FTLTISSLEP EDFAVYYCQQ FWSWPWTFGQ GTKVEIKRTV AAPSVFIFPP SDEQLKSGTA SVVCLLNNFY PREAKVQWKV DNALQSGNSQ ESVTEQDSKD STYSLSSTLT LSKADYEKHK VYACEVTHQG LSSPVTKSFN RGEC (Disulfide bridge: H22-H96, H147-H203, H223-L214, H229-H'229, H232-H'232, H264-H324, H370-H428, H'22-H'96, H'147-H'203, H'223-L'214, H'264-H'324, H'370-H'428, L23-L88, L134-L194, L'23-L'88, L'134-L'194)

Efficacy:
* Anti-growth differentiation factor 15 antibody

Targets:
* GDF15

Pathways of the targets:
* Cytokine-cytokine receptor interaction (hsa04060)

Name of this drug: Ponsegromab (USAN)
KEGG drug D11909

Classification:
* Target-based classification of drugs > Cytokines and receptors > Cytokines > Transforming growth factors (RSTK-binding) > GDF15

Comment:
* Treatment of cachexia

Cross-references:
* CAS: 2368950-15-4
* PubChem: 497620322
